Curated chemical-gene interactions, Comparative Toxicogenomics Database
Organism: Homo sapiens

Effects on cell and tissue processes:
- the compound results in increased apoptotic process, in U937 Cells (PMID 12030366)
- the compound inhibits the reaction [[Glutathione co-treated with Iron] results in increased response to oxidative stress], in U937 Cells (PMID 12030366)

Compound: serine-borate complex (MeSH C040900)
